Heart failure
Key event 1535, AOP-Wiki

Level of organisation: Organ
Component: process Cardiac arrest (HP:0001695), object heart (UBERON:0000948), action occurrence
Upstream events: Decrease, Cardiac ejection fraction; Increased, Cardiac stress; Increased，Cardiac fibrosis; Increased uncoordinated cardiac contraction; Decrease, Cardiac contractility; Increased the early premature depolarizations during repolarization
Taxa (evidence): Animals (high)
Life stages: All life stages (high)
Sex: Unspecific (high)

Part of:
- L-type calcium channel blockade leading to heart failure via decrease in cardiac contractility (AOP 261, as adverse outcome)
- Dysregulated prolonged Toll Like Receptor 9 (TLR9) activation leading to Multi Organ Failure involving Acute Respiratory Distress Syndrome (ARDS) (AOP 377, as key event)
- SARS-CoV-2 spike protein binding to ACE2 receptors expressed on pericytes leads to endothelial cell dysfunction, microvascular injury and myocardial infarction. (AOP 426, as key event)
- ACE2 downregulation following SARS-CoV-2 infection triggers dysregulation of RAAS and can lead to heart failure. (AOP 427, as adverse outcome)
- Decreased Sodium/Potassium ATPase activity leads to Heart failure (AOP 539, as adverse outcome)
- Increased LMNA gene mutation leading to heart failure (AOP 550, as adverse outcome)
- Inhibiton of L-Type Calcium Channels leading to heart failure via QT interval prolongation and Torsades de Pointes (TdP) (AOP 552, as adverse outcome)
- Inhibition of Voltage-gated sodium channels (Na⁺ channels)  leading to heart failure (AOP 553, as adverse outcome)
- Inhibition, Ether-a-go-go (ERG) Voltage-Gated Potassium Channel leading to heart failure (AOP 555, as adverse outcome)
- Decreased Na/K ATPase activity leading to heart failure (AOP 556, as adverse outcome)
- Phosphodiesterase inhibition leading to heart failure (AOP 558, as adverse outcome)

How it works:
Heart failure, also known as cardiac arrest, refers to the heart ceasing to pump blood through the circulatory system.

How it is measured or detected:
Heart failure can be measured by electrocardiograms to assess heart electrical activity across a wide variety of animal taxa to determine when heart rate falls to zero (Hauser et al. 2012).

Taxonomic applicability:
Life Stage: Applies to all life stages with developed heart; not specific to any life stage.
Sex: Applies to both males and females; not sex-specific.
Taxonomic: Present broadly in animals that have a heart.

References:
Houser, S.R., Margulies, K.B., Murphy, A.M., Spinale, F.G., Francis, G.S., Prabu, S.D., Rockman, H.A., Kass, D.A., Mokentin, J.D., Sussman, M.A., and Koch, W.J. 2012. Animal models of heart failure: a statement from the American Heart Association. Circulation Research 11: 131-150.
NOTE: Italics indicate edits from John Frisch September 2024